Published model iAN840m: Glycerophospholipid metabolism
Organism: an organism that the file does not name
5 reactions and 2 genes.
The model file names no subsystems; reactions are grouped by the subsystem or pathway that their identifiers have in BiGG, VMH, KEGG or MetaCyc, so a group may be only a fragment of its pathway.

1. Glycerophosphodiester phosphodiesterase (Glycerophosphocholine) (GPDDA1), EC 3.1.4.2, 3.1.4.46
   sn Glycero 3 phosphocholine + H2O_H2O -> Choline_C5H14NO + Glycerol 3 phosphate + H_H  (cytosol)
   Genes: glpQ or ugpQ

2. Glycerophosphodiester phosphodiesterase (Glycerophosphoethanolamine) (GPDDA2), EC 3.1.4.2, 3.1.4.46
   sn Glycero 3 phosphoethanolamine + H2O_H2O -> Ethanolamine_C2H8NO + Glycerol 3 phosphate + H_H  (cytosol)
   Genes: glpQ or ugpQ

3. Glycerophosphodiester phosphodiesterase (Glycerophosphoserine) (GPDDA3), EC 3.1.4.46
   Glycerophosphoserine_C6H13NO8P + H2O_H2O -> Glycerol 3 phosphate + H_H + L Serine  (cytosol)
   Genes: glpQ or ugpQ

4. Glycerophosphodiester phosphodiesterase (Glycerophosphoglycerol) (GPDDA4), EC 3.1.4.46
   Glycerophosphoglycerol_C6H14O8P + H2O_H2O -> Glycerol 3 phosphate + Glycerol_C3H8O3 + H_H  (cytosol)
   Genes: glpQ or ugpQ

5. Glycerophosphodiester phosphodiesterase (Glycerophosphoinositol) (GPDDA5), EC 3.1.4.44
   sn Glycero 3 phospho 1 inositol + H2O_H2O -> Glycerol 3 phosphate + H_H + myo Inositol  (cytosol)
   Genes: glpQ or ugpQ